Cuprizone (part 2 of 2)
Homo sapiens, Comparative Toxicogenomics Database, MeSH D003471

- [Cuprizone co-treated with Clozapine] results in decreased expression of LSS protein (PMID 34122009)
- [Cuprizone co-treated with Benztropine] results in decreased expression of LTA4H protein (PMID 34122009)
- [Cuprizone co-treated with Benztropine] results in decreased expression of LUC7L protein (PMID 34122009)
- [Cuprizone co-treated with Benztropine] results in decreased expression of MAGEA9 protein (PMID 34122009)
- [Cuprizone co-treated with Benztropine] results in decreased expression of MAGEA9B protein (PMID 34122009)
- [Cuprizone co-treated with Benztropine] results in decreased expression of MAGED2 protein (PMID 34122009)
- [Cuprizone co-treated with Clozapine] results in decreased expression of MAGT1 protein (PMID 34122009)
- [Cuprizone co-treated with Clozapine] results in decreased expression of MAPRE1 protein (PMID 34122009)
- [Cuprizone co-treated with Haloperidol] results in decreased expression of MAPRE1 protein (PMID 34122009)
- [Cuprizone co-treated with Benztropine] results in decreased expression of MARCKSL1 protein (PMID 34122009)
- [Cuprizone co-treated with Benztropine] results in increased expression of MAT2B protein (PMID 34122009)
- [Cuprizone co-treated with Clozapine] results in decreased expression of MDC1 protein (PMID 34122009)
- [Cuprizone co-treated with Benztropine] results in decreased expression of METAP2 protein (PMID 34122009)
- [Cuprizone co-treated with Cannabidiol] results in decreased expression of MMP10 protein (PMID 34122009)
- [Cuprizone co-treated with Clozapine] results in decreased expression of MTA2 protein (PMID 34122009)
- [Cuprizone co-treated with Benztropine] results in decreased expression of MTDH protein (PMID 34122009)
- [Cuprizone co-treated with Cannabidiol] results in decreased expression of MTDH protein (PMID 34122009)
- [Cuprizone co-treated with Clozapine] results in decreased expression of MTDH protein (PMID 34122009)
- [Cuprizone co-treated with Benztropine] results in increased expression of MTHFD1L protein (PMID 34122009)
- [Cuprizone co-treated with Clozapine] results in decreased expression of MYADM protein (PMID 34122009)
- [Cuprizone co-treated with Haloperidol] results in decreased expression of MYADM protein (PMID 34122009)
- [Cuprizone co-treated with Clozapine] results in decreased expression of MYH10 protein (PMID 34122009)
- [Cuprizone co-treated with Haloperidol] results in increased expression of NAP1L3 protein (PMID 34122009)
- [Cuprizone co-treated with Haloperidol] results in decreased expression of NDUFV1 protein (PMID 34122009)
- [Cuprizone co-treated with Cannabidiol] results in decreased expression of NME2 protein (PMID 34122009)
- [Cuprizone co-treated with Haloperidol] results in increased expression of NOP14 protein (PMID 34122009)
- [Cuprizone co-treated with Haloperidol] results in increased expression of NQO1 protein (PMID 34122009)
- [Cuprizone co-treated with Cannabidiol] results in decreased expression of NSDHL protein (PMID 34122009)
- [Cuprizone co-treated with Benztropine] results in decreased expression of NUMA1 protein (PMID 34122009)
- [Cuprizone co-treated with Clozapine] results in decreased expression of NUMA1 protein (PMID 34122009)
- [Cuprizone co-treated with Cannabidiol] results in increased expression of NUP214 protein (PMID 34122009)
- [Cuprizone co-treated with Benztropine] results in increased expression of NUP93 protein (PMID 34122009)
- [Cuprizone co-treated with Benztropine] results in increased expression of NXF1 protein (PMID 34122009)
- [Cuprizone co-treated with Cannabidiol] results in increased expression of NXF1 protein (PMID 34122009)
- [Cuprizone co-treated with Benztropine] results in increased expression of OAT protein (PMID 34122009)
- [Cuprizone co-treated with Cannabidiol] results in increased expression of OAT protein (PMID 34122009)
- [Cuprizone co-treated with Haloperidol] results in increased expression of OAT protein (PMID 34122009)
- [Cuprizone co-treated with Benztropine] results in decreased expression of PA2G4 protein (PMID 34122009)
- [Cuprizone co-treated with Benztropine] results in decreased expression of PAFAH1B1 protein (PMID 34122009)
- [Cuprizone co-treated with Clozapine] results in decreased expression of PALM2AKAP2 protein (PMID 34122009)
- [Cuprizone co-treated with Clozapine] results in increased expression of PANK3 protein (PMID 34122009)
- [Cuprizone co-treated with Cannabidiol] results in decreased expression of PARK7 protein (PMID 34122009)
- [Cuprizone co-treated with Benztropine] results in increased expression of PARP1 protein (PMID 34122009)
- [Cuprizone co-treated with Benztropine] results in increased expression of PC protein (PMID 34122009)
- [Cuprizone co-treated with Benztropine] results in decreased expression of PCBP1 protein (PMID 34122009)
- [Cuprizone co-treated with Clozapine] results in decreased expression of PCLO protein (PMID 34122009)
- [Cuprizone co-treated with Clozapine] results in decreased expression of PDIA4 protein (PMID 34122009)
- [Cuprizone co-treated with Benztropine] results in decreased expression of PDIA6 protein (PMID 34122009)
- [Cuprizone co-treated with Cannabidiol] results in decreased expression of PDIA6 protein (PMID 34122009)
- [Cuprizone co-treated with Cannabidiol] results in decreased expression of PEBP1 protein (PMID 34122009)
- [Cuprizone co-treated with Haloperidol] results in increased expression of PFKP protein (PMID 34122009)
- [Cuprizone co-treated with Benztropine] results in decreased expression of PGM3 protein (PMID 34122009)
- [Cuprizone co-treated with Benztropine] results in decreased expression of PHF14 protein (PMID 34122009)
- [Cuprizone co-treated with Clozapine] results in decreased expression of PHF14 protein (PMID 34122009)
- [Cuprizone co-treated with Benztropine] results in decreased expression of PIN1 protein (PMID 34122009)
- [Cuprizone co-treated with Cannabidiol] results in decreased expression of PLPBP protein (PMID 34122009)
- [Cuprizone co-treated with Benztropine] results in decreased expression of PNMA8A protein (PMID 34122009)
- [Cuprizone co-treated with Benztropine] results in decreased expression of PON3 protein (PMID 34122009)
- [Cuprizone co-treated with Benztropine] results in decreased expression of PPA1 protein (PMID 34122009)
- [Cuprizone co-treated with Haloperidol] results in decreased expression of PPM1F protein (PMID 34122009)
- [Cuprizone co-treated with Cannabidiol] results in decreased expression of PPME1 protein (PMID 34122009)
- [Cuprizone co-treated with Benztropine] results in increased expression of PPP1R12A protein (PMID 34122009)
- [Cuprizone co-treated with Benztropine] results in decreased expression of PPP1R14B protein (PMID 34122009)
- [Cuprizone co-treated with Cannabidiol] results in decreased expression of PPP1R14B protein (PMID 34122009)
- [Cuprizone co-treated with Haloperidol] results in decreased expression of PPP1R14B protein (PMID 34122009)
- [Cuprizone co-treated with Clozapine] results in increased expression of PPP4R2 protein (PMID 34122009)
- [Cuprizone co-treated with Haloperidol] results in decreased expression of PPP5C protein (PMID 34122009)
- [Cuprizone co-treated with Clozapine] results in increased expression of PRDX1 protein (PMID 34122009)
- [Cuprizone co-treated with Benztropine] results in decreased expression of PRKAR2A protein (PMID 34122009)
- [Cuprizone co-treated with Cannabidiol] results in decreased expression of PRKAR2A protein (PMID 34122009)
- [Cuprizone co-treated with Clozapine] results in decreased expression of PRKAR2A protein (PMID 34122009)
- [Cuprizone co-treated with Haloperidol] results in decreased expression of PRKAR2A protein (PMID 34122009)
- [Cuprizone co-treated with Benztropine] results in increased expression of PRKCSH protein (PMID 34122009)
- [Cuprizone co-treated with Haloperidol] results in increased expression of PRKCSH protein (PMID 34122009)
- [Cuprizone co-treated with Cannabidiol] results in increased expression of PRPF19 protein (PMID 34122009)
- [Cuprizone co-treated with Benztropine] results in decreased expression of PRPF6 protein (PMID 34122009)
- [Cuprizone co-treated with Cannabidiol] results in decreased expression of PRPF6 protein (PMID 34122009)
- [Cuprizone co-treated with Clozapine] results in decreased expression of PRPF6 protein (PMID 34122009)
- [Cuprizone co-treated with Haloperidol] results in increased expression of PRXL2A protein (PMID 34122009)
- [Cuprizone co-treated with Cannabidiol] results in decreased expression of PSMB5 protein (PMID 34122009)
- [Cuprizone co-treated with Clozapine] results in increased expression of PSMB5 protein (PMID 34122009)
- [Cuprizone co-treated with Haloperidol] results in increased expression of PSMD12 protein (PMID 34122009)
- [Cuprizone co-treated with Benztropine] results in decreased expression of PTCD3 protein (PMID 34122009)
- [Cuprizone co-treated with Haloperidol] results in increased expression of PYCR1 protein (PMID 34122009)
- [Cuprizone co-treated with Cannabidiol] results in decreased expression of QTRT2 protein (PMID 34122009)
- [Cuprizone co-treated with Cannabidiol] results in decreased expression of RAB11B protein (PMID 34122009)
- [Cuprizone co-treated with Haloperidol] results in increased expression of RAB5A protein (PMID 34122009)
- [Cuprizone co-treated with Cannabidiol] results in increased expression of RAB6B protein (PMID 34122009)
- [Cuprizone co-treated with Clozapine] results in increased expression of RAC1 protein (PMID 34122009)
- [Cuprizone co-treated with Haloperidol] results in decreased expression of RANBP3 protein (PMID 34122009)
- [Cuprizone co-treated with Haloperidol] results in decreased expression of RAP1BL protein (PMID 34122009)
- [Cuprizone co-treated with Benztropine] results in increased expression of RBM15 protein (PMID 34122009)
- [Cuprizone co-treated with Haloperidol] results in increased expression of RCN1 protein (PMID 34122009)
- [Cuprizone co-treated with Cannabidiol] results in decreased expression of RCN3 protein (PMID 34122009)
- [Cuprizone co-treated with Cannabidiol] results in decreased expression of RERGL protein (PMID 34122009)
- [Cuprizone co-treated with Benztropine] results in increased expression of RIC8A protein (PMID 34122009)
- [Cuprizone co-treated with Clozapine] results in increased expression of RNF20 protein (PMID 34122009)
- [Cuprizone co-treated with Benztropine] results in decreased expression of RPL10A protein (PMID 34122009)
- [Cuprizone co-treated with Haloperidol] results in increased expression of RPL13 protein (PMID 34122009)
- [Cuprizone co-treated with Haloperidol] results in increased expression of RPL18A protein (PMID 34122009)
- [Cuprizone co-treated with Haloperidol] results in increased expression of RPL19 protein (PMID 34122009)
- [Cuprizone co-treated with Benztropine] results in decreased expression of RPL24 protein (PMID 34122009)
- [Cuprizone co-treated with Haloperidol] results in increased expression of RPL6 protein (PMID 34122009)
- [Cuprizone co-treated with Cannabidiol] results in decreased expression of RPL7 protein (PMID 34122009)
- [Cuprizone co-treated with Haloperidol] results in increased expression of RPL8 protein (PMID 34122009)
- [Cuprizone co-treated with Benztropine] results in decreased expression of RPLP1 protein (PMID 34122009)
- [Cuprizone co-treated with Benztropine] results in decreased expression of RPS12 protein (PMID 34122009)
- [Cuprizone co-treated with Benztropine] results in decreased expression of RPS18 protein (PMID 34122009)
- [Cuprizone co-treated with Haloperidol] results in increased expression of RPS27A protein (PMID 34122009)
- [Cuprizone co-treated with Haloperidol] results in increased expression of RPS9 protein (PMID 34122009)
- [Cuprizone co-treated with Clozapine] results in decreased expression of RSF1 protein (PMID 34122009)
- [Cuprizone co-treated with Haloperidol] results in decreased expression of RSF1 protein (PMID 34122009)
- [Cuprizone co-treated with Clozapine] results in increased expression of RSPRY1 protein (PMID 34122009)
- [Cuprizone co-treated with Benztropine] results in decreased expression of SAE1 protein (PMID 34122009)
- [Cuprizone co-treated with Haloperidol] results in increased expression of SAE1 protein (PMID 34122009)
- [Cuprizone co-treated with Benztropine] results in increased expression of SATB2 protein (PMID 34122009)
- [Cuprizone co-treated with Haloperidol] results in decreased expression of SBDS protein (PMID 34122009)
- [Cuprizone co-treated with Benztropine] results in increased expression of SEC23A protein (PMID 34122009)
- [Cuprizone co-treated with Haloperidol] results in increased expression of SEC61A1 protein (PMID 34122009)
- [Cuprizone co-treated with Benztropine] results in decreased expression of SERBP1 protein (PMID 34122009)
- [Cuprizone co-treated with Clozapine] results in increased expression of SET protein (PMID 34122009)
- [Cuprizone co-treated with Clozapine] results in decreased expression of SF3B3 protein (PMID 34122009)
- [Cuprizone co-treated with Clozapine] results in decreased expression of SFXN1 protein (PMID 34122009)
- [Cuprizone co-treated with Haloperidol] results in increased expression of SGCD protein (PMID 34122009)
- [Cuprizone co-treated with Haloperidol] results in increased expression of SH3KBP1 protein (PMID 34122009)
- [Cuprizone co-treated with Benztropine] results in decreased expression of SH3PXD2B protein (PMID 34122009)
- [Cuprizone co-treated with Cannabidiol] results in decreased expression of SH3PXD2B protein (PMID 34122009)
- [Cuprizone co-treated with Clozapine] results in decreased expression of SH3PXD2B protein (PMID 34122009)
- [Cuprizone co-treated with Haloperidol] results in decreased expression of SH3PXD2B protein (PMID 34122009)
- [Cuprizone co-treated with Benztropine] results in decreased expression of SHMT1 protein (PMID 34122009)
- [Cuprizone co-treated with Cannabidiol] results in decreased expression of SKP1 protein (PMID 34122009)
- [Cuprizone co-treated with Haloperidol] results in increased expression of SLC25A3 protein (PMID 34122009)
- [Cuprizone co-treated with Benztropine] results in increased expression of SLC38A2 protein (PMID 34122009)
- [Cuprizone co-treated with Benztropine] results in increased expression of SLC3A2 protein (PMID 34122009)
- [Cuprizone co-treated with Cannabidiol] results in increased expression of SLC3A2 protein (PMID 34122009)
- [Cuprizone co-treated with Clozapine] results in decreased expression of SMARCC2 protein (PMID 34122009)
- [Cuprizone co-treated with Benztropine] results in decreased expression of SMC3 protein (PMID 34122009)
- [Cuprizone co-treated with Clozapine] results in decreased expression of SMC3 protein (PMID 34122009)
- [Cuprizone co-treated with Benztropine] results in decreased expression of SMU1 protein (PMID 34122009)
- [Cuprizone co-treated with Benztropine] results in decreased expression of SNRNP200 protein (PMID 34122009)
- [Cuprizone co-treated with Cannabidiol] results in decreased expression of SPAG7 protein (PMID 34122009)
- [Cuprizone co-treated with Clozapine] results in increased expression of SRSF2 protein (PMID 34122009)
- [Cuprizone co-treated with Haloperidol] results in increased expression of SRSF2 protein (PMID 34122009)
- [Cuprizone co-treated with Clozapine] results in increased expression of SRSF5 protein (PMID 34122009)
- [Cuprizone co-treated with Haloperidol] results in increased expression of SRSF5 protein (PMID 34122009)
- [Cuprizone co-treated with Benztropine] results in increased expression of STAT3 protein (PMID 34122009)
- [Cuprizone co-treated with Cannabidiol] results in decreased expression of STK26 protein (PMID 34122009)
- [Cuprizone co-treated with Cannabidiol] results in decreased expression of STMN1 protein (PMID 34122009)
- [Cuprizone co-treated with Haloperidol] results in increased expression of STT3A protein (PMID 34122009)
- [Cuprizone co-treated with Benztropine] results in decreased expression of STUB1 protein (PMID 34122009)
- [Cuprizone co-treated with Clozapine] results in decreased expression of SUCLA2 protein (PMID 34122009)
- [Cuprizone co-treated with Benztropine] results in decreased expression of SUN1 protein (PMID 34122009)
- [Cuprizone co-treated with Cannabidiol] results in decreased expression of SUN1 protein (PMID 34122009)
- [Cuprizone co-treated with Cannabidiol] results in decreased expression of TAF1A protein (PMID 34122009)
- [Cuprizone co-treated with Cannabidiol] results in decreased expression of TARS1 protein (PMID 34122009)
- [Cuprizone co-treated with Cannabidiol] results in decreased expression of TBCB protein (PMID 34122009)
- [Cuprizone co-treated with Clozapine] results in decreased expression of TBCB protein (PMID 34122009)
- [Cuprizone co-treated with Benztropine] results in decreased expression of TCAF1 protein (PMID 34122009)
- [Cuprizone co-treated with Cannabidiol] results in decreased expression of TCERG1 protein (PMID 34122009)
- [Cuprizone co-treated with Haloperidol] results in increased expression of TCERG1 protein (PMID 34122009)
- [Cuprizone co-treated with Benztropine] results in decreased expression of TGOLN2 protein (PMID 34122009)
- [Cuprizone co-treated with Cannabidiol] results in decreased expression of TGOLN2 protein (PMID 34122009)
- [Cuprizone co-treated with Clozapine] results in decreased expression of TGOLN2 protein (PMID 34122009)
- [Cuprizone co-treated with Haloperidol] results in decreased expression of TGOLN2 protein (PMID 34122009)
- [Cuprizone co-treated with Clozapine] results in increased expression of TMEM109 protein (PMID 34122009)
- [Cuprizone co-treated with Haloperidol] results in increased expression of TMEM109 protein (PMID 34122009)
- [Cuprizone co-treated with Benztropine] results in decreased expression of TNKS1BP1 protein (PMID 34122009)
- [Cuprizone co-treated with Benztropine] results in increased expression of TOMM34 protein (PMID 34122009)
- [Cuprizone co-treated with Clozapine] results in decreased expression of TPM2 protein (PMID 34122009)
- [Cuprizone co-treated with Clozapine] results in decreased expression of TPM3 protein (PMID 34122009)
- [Cuprizone co-treated with Clozapine] results in decreased expression of TPM4 protein (PMID 34122009)
- [Cuprizone co-treated with Benztropine] results in increased expression of TRIM28 protein (PMID 34122009)
- [Cuprizone co-treated with Haloperidol] results in increased expression of TRPV5 protein (PMID 34122009)
- [Cuprizone co-treated with Benztropine] results in increased expression of TSPAN3 protein (PMID 34122009)
- [Cuprizone co-treated with Benztropine] results in increased expression of TTC21A protein (PMID 34122009)
- [Cuprizone co-treated with Benztropine] results in decreased expression of TTYH3 protein (PMID 34122009)
- [Cuprizone co-treated with Clozapine] results in decreased expression of TUBB4B protein (PMID 34122009)
- [Cuprizone co-treated with Haloperidol] results in decreased expression of TUBB4B protein (PMID 34122009)
- [Cuprizone co-treated with Benztropine] results in decreased expression of TWF2 protein (PMID 34122009)
- [Cuprizone co-treated with Cannabidiol] results in decreased expression of TWF2 protein (PMID 34122009)
- [Cuprizone co-treated with Haloperidol] results in decreased expression of TXLNA protein (PMID 34122009)
- [Cuprizone co-treated with Benztropine] results in decreased expression of UBA2 protein (PMID 34122009)
- [Cuprizone co-treated with Clozapine] results in increased expression of UBA2 protein (PMID 34122009)
- [Cuprizone co-treated with Haloperidol] results in increased expression of UBC protein (PMID 34122009)
- [Cuprizone co-treated with Cannabidiol] results in decreased expression of UBE2K protein (PMID 34122009)
- [Cuprizone co-treated with Benztropine] results in decreased expression of UCHL1 protein (PMID 34122009)
- [Cuprizone co-treated with Cannabidiol] results in decreased expression of UCHL1 protein (PMID 34122009)
- [Cuprizone co-treated with Cannabidiol] results in decreased expression of UCHL3 protein (PMID 34122009)
- [Cuprizone co-treated with Benztropine] results in decreased expression of UNC45B protein (PMID 34122009)
- [Cuprizone co-treated with Benztropine] results in increased expression of UQCRC2 protein (PMID 34122009)
- [Cuprizone co-treated with Haloperidol] results in decreased expression of USO1 protein (PMID 34122009)
- [Cuprizone co-treated with Benztropine] results in increased expression of USP10 protein (PMID 34122009)
- [Cuprizone co-treated with Haloperidol] results in increased expression of USP5 protein (PMID 34122009)
- [Cuprizone co-treated with Haloperidol] results in increased expression of USP7 protein (PMID 34122009)
- [Cuprizone co-treated with Clozapine] results in decreased expression of VAPB protein (PMID 34122009)
- [Cuprizone co-treated with Benztropine] results in decreased expression of WARS1 protein (PMID 34122009)
- [Cuprizone co-treated with Clozapine] results in decreased expression of WARS1 protein (PMID 34122009)
- [Cuprizone co-treated with Haloperidol] results in decreased expression of WARS1 protein (PMID 34122009)
- [Cuprizone co-treated with Cannabidiol] results in decreased expression of XPO1 protein (PMID 34122009)
- [Cuprizone co-treated with Benztropine] results in increased expression of XPO7 protein (PMID 34122009)
- [Cuprizone co-treated with Benztropine] results in decreased expression of ZBTB42 protein (PMID 34122009)
- [Cuprizone co-treated with Cannabidiol] results in decreased expression of ZNF428 protein (PMID 34122009)
